A compound

[Properties]
- Formula: C13H16F3N3O4
- Exact mass: 335.1093
- Mol weight: 335.28

[Classification]
- Endocrine disrupting compounds > Pesticides and herbicides > Others
- Pesticides > Pesticides > Herbicides > Dinitroaniline herbicides

The compound described above: Trifluralin
KEGG compound C14343
Also called: 2,6-Dinitro-N,N-dipropyl-4-trifluoromethylaniline

[Cross-references]
- CAS: 1582-09-8
- PubChem: 17395343
- NIKKAJI: J3.672B
